NDUFS4: pathway-derived functional interactions
Reactome functional interaction network. Organism: Homo sapiens.

NDUFS4 is acted on by [activation] COQ10A, COQ10B.
NDUFS4 is functionally linked, without direction, to [same complex, shared input] ACAD9, COA1, ECSIT, MT-ND1, MT-ND2, MT-ND3, MT-ND4, MT-ND5, MT-ND6, NDUFA1, NDUFA10, NDUFA11, NDUFA12, NDUFA13, NDUFA2, NDUFA3, NDUFA5, NDUFA6, NDUFA7, NDUFA8, NDUFA9, NDUFAB1, NDUFAF1, NDUFAF2, NDUFAF3, NDUFAF4, NDUFAF5, NDUFAF6, NDUFAF7, NDUFB1, NDUFB10, NDUFB11, NDUFB2, NDUFB3, NDUFB4, NDUFB5, NDUFB6, NDUFB7, NDUFB8, NDUFB9, NDUFC1, NDUFC2, NDUFS1, NDUFS2, NDUFS3, NDUFS5, NDUFS6, NDUFS7, NDUFS8, NDUFV1, NDUFV2, NDUFV3, TIMMDC1, TMEM126B, TMEM186.